Agmatine biosynthesis in Ignicoccus hospitalis (strain KIN4/I / DSM 18386 / JCM 14125)

Class: Amine and polyamine biosynthesis

Sub-pathway: agmatine from L-arginine
Step 1 of 1: Arginine decarboxylase proenzyme, gene Igni_0686, UniProt A8AAB6, EC 4.1.1.19
  L-arginine + H(+) = agmatine + CO2 [RHEA:17641]
  Cofactors: pyruvate
  Function: Specifically catalyzes the decarboxylation of L-arginine to agmatine. Has no S-adenosylmethionine decarboxylase (AdoMetDC) activity.
  Evidence for the pathway: by sequence model
